Function, Failure, and the Future Potential of Tregs in Type 1 Diabetes
Function, Failure, and the Future Potential of Tregs in Type 1 Diabetes. Maria Bettini, et al. Diabetes. 2021 Jun;70(6):1211-1219. PMC8275894, F1

Putative mechanisms underlying Foxp3+ Treg dysfunction in T1D. Thymus: Genetic susceptibility in T1D points to several pathways that are important for regulatory T-cell development, including TCR activation (HLA/PTPN22) and IL-2 signaling pathways (IL2/IL2RA). Variable number of tandem repeat polymorphisms upstream of the insulin promoter (VNTR-INS) may impact thymic transcript levels of insulin, while peripheral TSAs are presented to developing thymocytes by mTECs and DCs. Although DCs can migrate from periphery and have the potential to bring novel posttranslationally modified (PTM) self-antigens (neo-antigens), the process is likely inefficient, leading to escape of neo-antigen reactive autoimmune T cells and lack of development of neo-antigen reactive Tregs. Pancreas: Although we are lacking data regarding human Treg function in the pancreas during T1D development, studies in NOD mice have defined several potential issues that lead to Treg dysfunction in autoimmune diabetes. At the pancreatic tissue site, Tregs suffer from insufficient activation of the IL-2 signaling pathway, reduced TCR repertoire and diversity, and progressive loss of function as a result of chronic exposure to inflammatory mediators. Teff, effector T cell.

Automatic matches of the figure's words to Homo sapiens gene names (unchecked): PTPN2, IL2, IL2RA, PTPN22, FOXP3, AIRE
Automatic matches of the figure's words to Mus musculus gene names (unchecked): Ptpn2, Il2, Il2ra, Ptpn22, Foxp3, Aire
